Pathway figure: Downstream signalling pathways of TNFA
Paper: TNF-α/NF-κB/Snail pathway in cancer cell migration and invasion. Y Wu, et al. Br J Cancer. 2010 Feb 16;102(4):639-644. PMC2837572, F1
Automatic matches of the figure's words to Homo sapiens gene names (unchecked): TRADD, TRAF2, FADD

Caption: The downstream signalling pathways of TNF-α. The TNF-α can activate different pathways to induce apoptosis, cell survival or inflammation. Tumour necrosis factor induces the apoptosis by binding caspase-8 to FADD and promotes inflammation and survival, which is mediated through TRAF2 via JNK-dependent kinase cascade, MEKK kinase cascade and NF-κB activation by RIP.
